Organism: Nitratidesulfovibrio vulgaris (strain DSM 19637 / Miyazaki F) (Desulfovibrio vulgaris)

Sub-pathway: L-homocysteine from S-adenosyl-L-homocysteine
Step 1 of 1: Adenosylhomocysteinase, gene ahcY (DvMF_2580), UniProt B8DR41, EC 3.13.2.1
  S-adenosyl-L-homocysteine + H2O = L-homocysteine + adenosine [RHEA:21708]
  Cofactors: NAD(+)
  Location: Cytoplasm
  Evidence for the pathway: by sequence model

Pathway: L-homocysteine biosynthesis (amino-acid biosynthesis) in Nitratidesulfovibrio vulgaris (strain DSM 19637 / Miyazaki F) (Desulfovibrio vulgaris).
